Tedizolid (USAN/INN)
KEGG drug D09685
Also called: Torezolid

[Properties]
  Formula: C17H15FN6O3
  Exact mass: 370.1190
  Mol weight: 370.34

[Efficacy]
  Antibacterial, Protein biosynthesis inhibitor

[Targets]
  50S ribosomal subunit

[Class]
  Antibacterial
  DG01789  Oxazolidinone antibiotic

[Classification]
  Anatomical Therapeutic Chemical (ATC) classification > J ANTIINFECTIVES FOR SYSTEMIC USE > J01 ANTIBACTERIALS FOR SYSTEMIC USE > J01X OTHER ANTIBACTERIALS > J01XX Other antibacterials > J01XX11 Tedizolid
  Drug groups > Antibacterial > DG01789  Oxazolidinone antibiotic > DG01442  Tedizolid
  Antimicrobials > Antibacterials > Protein biosynthesis inhibitor > Oxazolidinone

[Comment]
  ATC code: J01XX11
  Chemical structure group: DG01442
  Product (DG01442): D09686<JP/US>

[Cross-references]
  CAS: 856866-72-3
  PubChem: 124490425
  PDB-CCD: U7V[PDBj]
  LigandBox: D09685
